# Hemagglutinin-neuraminidase (gene HN, UniProt P25180, HMDBP14354)

Organism: Orthorubulavirus simiae
EC: 3.2.1.18
Specific function: Attaches the virus to sialic acid-containing cell receptors and thereby initiating infection. Binding of HN protein to the receptor induces a conformational change that allows the F protein to trigger virion/cell membranes fusion (By similarity).Neuraminidase activity ensures the efficient spread of the virus by dissociating the mature virions from the neuraminic acid containing glycoproteins.
Domains: HN (PF00423)

## Gene Ontology
Biological process: virion attachment to host cell; viral entry into host cell
Cellular component: host cell plasma membrane; virion membrane; integral to membrane; viral envelope
Molecular function: host cell surface receptor binding; exo-alpha-(2->8)-sialidase activity; exo-alpha-(2->6)-sialidase activity; exo-alpha-(2->3)-sialidase activity

## References
PMID 2173260